Kinase: Stk11 (serine/threonine kinase 11)
Organism: Mus musculus
Source: PhosphoSitePlus kinase-substrate dataset
Notation: residue and position, then seven residues on each side, with modifiable residues in lower case

Substrates (5):
- Pak1 (p21 (RAC1) activated kinase 1): T109 QWARLLQtSNITKsE in PBD (in vivo)
- Prkaa1 (protein kinase, AMP-activated, alpha 1 catalytic subunit): S172 KIADFGLsNMMsDGE in Pkinase (in vivo); T183 sDGEFLRtsCGsPNY in Pkinase (in vivo); T183 sDGEFLRtsCGsPNY in Pkinase (in vivo and in vitro, human kinase)
- Prkaa2 (protein kinase, AMP-activated, alpha 2 catalytic subunit): T172 sDGEFLRtsCGsPNY in Pkinase (in vivo, human kinase)
- Sik3 (SIK family kinase 3): T221 TPGQLLKtWCGsPPY in Pkinase (in vivo, human kinase)
- Stk11 (serine/threonine kinase 11): T336 KDRWRSMtVVPYLED (in vivo and in vitro); T366 IEDGIIytQDFTVPG (in vivo and in vitro)
